ROCK2
Gallus gallus, iPTMnet

Note: the organism is that of the substrates

Substrates (phosphorylation sites) (2):
- CNN1 (calponin 1): S175 (UniProt); T170 (UniProt); T180 (UniProt); T184 (UniProt); T259 (UniProt); PMID 10873572
- PPP1R12A (protein phosphatase 1 regulatory subunit 12A): T695 (UniProt); T850 (UniProt); PMID 10601309
